Organism: Enterobacter sp. (strain 638)

Sub-pathway: S-adenosyl-L-methionine from L-methionine
Step 1 of 1: S-adenosylmethionine synthase, gene metK (Ent638_3346), UniProt A4WE78, EC 2.5.1.6
  L-methionine + ATP + H2O = S-adenosyl-L-methionine + phosphate + diphosphate [RHEA:21080]
  Cofactors: Mg(2+), K(+)
  Location: Cytoplasm
  Evidence for the pathway: by sequence model

Pathway: S-adenosyl-L-methionine biosynthesis (amino-acid biosynthesis) in Enterobacter sp. (strain 638).
